Summary diagram
Alcohol‐induced miR‐155 and HDAC11 inhibit negative regulators of the TLR4 pathway and lead to increased LPS responsiveness of Kupffer cells in alcoholic liver disease. Shashi Bala, et al. J Leukoc Biol. 2017 Aug;102(2):487-498. PMC6608073, F7

Summary diagram. Alcohol or its metabolites (acetaldehyde) induce miR‐155 and HDAC11 in KCs by the NF‐κB pathway and down‐regulates TLR4 negative regulators. miR‐155 mimics and inhibitor reciprocally regulated TLR4 regulators (IRAK‐M, SHIP1, SOCS1, and C/EBPβ) in KCs. Knockdown of HDAC11 with siRNA decreased IL‐10 levels, which resulted in an increase in TNF‐α levels. Together, these pathways promote inflammation in ALD.
